microviridin K biosynthetic gene cluster from Planktothrix agardhii NIVA-CYA 126/8 (MIBiG BGC0000594)

Organism: Planktothrix agardhii NIVA-CYA 126/8 (NCBI taxon 388467)
Biosynthetic class: ribosomal, RiPP
Locus: EU438895.1
Annotation: completeness unknown, quality questionable.

Compounds
- microviridin K: bioactivity: inhibitor

Genes, in cluster order
- ACC54546.1: putative methyltransferase. predicted role: biosynthetic, additional; domain order oMT
- mvdA (ACC54547.1): MvdA. predicted role: transport
- mvdB (ACC54548.1): MvdB. predicted role: biosynthetic, additional
- mvdC (ACC54549.1): MvdC
- mvdD (ACC54550.1): MvdD
- mvdE (ACC54551.1): MvdE. predicted role: biosynthetic; domains mvnA, mvd
- mvdF (ACC54552.1): MvdF. predicted role: biosynthetic; domains mvnA, mvd
- ACC54553.1: short chain dehydrogenase. predicted role: biosynthetic, additional

References: PMID 19035375